# Myosin regulatory light chain 2, skeletal muscle isoform (gene MYLPF, UniProt Q96A32, HMDBP07799, locus 16p11.2); also called Fast skeletal myosin light chain 2, MLC2B

Organism: Homo sapiens
General function: Involved in calcium ion binding

## Associated metabolites
Calcium

## Gene Ontology
Function: ion binding; cation binding; metal ion binding; binding; calcium ion binding

## References
PMID 14702039, PMID 15489334, PMID 14756420